Caption: T. cruzi antioxidant pathway. (A) The trypanothione synthesis pathway starting from intracellular Cys. (B) The TXN1-dependent hydroperoxide reduction pathway. Metabolites are: Cys, cysteine; Glu, glutamate; γEC, gamma-glutamyl cysteine; Gly, glycine; GSH, glutathione; Spd, spermidine, Put, putrescine; AdoMet, S-adenosyl methionine; dAdoMet, decarboxylated S-adenosyl methionine; T(SH)2, reduced trypanothione; TS2, oxidized trypanothione; ROOH, hydroperoxide. Transporters and enzymes are: γECS, gamma glutamylcysteine synthetase; GS, glutathione synthetase; TryS, trypanothione synthetase; SpdS, spermidine synthase; AdoMetDC, S-adenosyl methionine decarboxylase; PutT putrescine transporter; SpdT, spermidine transporter; TryR, trypanothione reductase; TXN1, tryparedoxin 1; TXNPx, tryparedoxin peroxidase; GPx, glutathione peroxidase-type tryparedoxin peroxidase.
Paper: Gamma-glutamylcysteine synthetase and tryparedoxin 1 exert high control on the antioxidant system in Trypanosoma cruzi contributing to drug resistance and infectivity. Zabdi González-Chávez, et al. Redox Biol. 2019 Sep;26:101231. PMC6581782, F1
Pathway figure: Gamma-glutamylcysteine synthetase and tryparedoxin 1on the antioxidant system
